LPS lipid A biosynthesis in Chelativorans sp. (strain BNC1)

Class: Bacterial outer membrane biogenesis

Member: Bifunctional protein GlmU, gene glmU (Meso_1770), UniProt Q11HG1, EC 2.7.7.23, 2.3.1.157
  alpha-D-glucosamine 1-phosphate + acetyl-CoA = N-acetyl-alpha-D-glucosamine 1-phosphate + CoA + H(+) [RHEA:13725]
  N-acetyl-alpha-D-glucosamine 1-phosphate + UTP + H(+) = UDP-N-acetyl-alpha-D-glucosamine + diphosphate [RHEA:13509]
  Cofactors: Mg(2+)
  Location: Cytoplasm
  Function: Catalyzes the last two sequential reactions in the de novo biosynthetic pathway for UDP-N-acetylglucosamine (UDP-GlcNAc). The C-terminal domain catalyzes the transfer of acetyl group from acetyl coenzyme A to glucosamine-1-phosphate (GlcN-1-P) to produce N-acetylglucosamine-1-phosphate (GlcNAc-1-P), which is converted into UDP-GlcNAc by the transfer of uridine 5-monophosphate (from uridine 5-triphosphate), a reaction catalyzed by the N-terminal domain.
  Evidence for the pathway: by sequence model
Member: UDP-3-O-acylglucosamine N-acyltransferase, gene lpxD (Meso_1389), UniProt Q11IJ0, EC 2.3.1.191
  a UDP-3-O-[(3R)-3-hydroxyacyl]-alpha-D-glucosamine + a (3R)-hydroxyacyl-[ACP] = a UDP-2-N,3-O-bis[(3R)-3-hydroxyacyl]-alpha-D-glucosamine + holo-[ACP] + H(+) [RHEA:53836]
  Function: Catalyzes the N-acylation of UDP-3-O-acylglucosamine using 3-hydroxyacyl-ACP as the acyl donor. Is involved in the biosynthesis of lipid A, a phosphorylated glycolipid that anchors the lipopolysaccharide to the outer membrane of the cell.
  Evidence for the pathway: by sequence model
